Category: ABC1
Organism: Homo sapiens
Source: kinase.com, family

Members (5):
- ADCK1, ADCK2, ADCK5, COQ8A, COQ8B